Reaction: putrescine:putrescine 4-aminobutyltransferase (ammonia-forming)
KEGG reaction R00018

[Equation]
2 Putrescine <=> sym-Homospermidine + Ammonia

[Compounds]
Ammonia (C00014, NH3)
Putrescine (C00134, C4H12N2)
sym-Homospermidine (C06366, C8H21N3)

[Substrate-product pairs]
Putrescine / sym-Homospermidine (RC00053)

[Pathways]
Tropane, piperidine and pyridine alkaloid biosynthesis (map00960)
Biosynthesis of secondary metabolites (map01110)

[Enzymes]
homospermidine synthase (EC 2.5.1.44)

[Orthologs]
homospermidine synthase (hss, K00808)

[Comment]
homospermidine synthase

[Cross-references]
RHEA: 18648
